MNXR163829: reaction in the MetaNetX namespace

Reaction: fumiquinazoline F (MNXM1100870) + 3 [Reduced NADPH---hemoprotein reductase] (MNXM728239) + 2 O2 (MNXM735438) = Fumiquinazoline F-indoline-2',3'-diol (MNXM148241) + 3 [Oxidized NADPH---hemoprotein reductase] (MNXM729103) + 2 H2O (WATER)
Not balanced or not checked.
Compounds:
- fumiquinazoline F (MNXM1100870; chebi:64550), C21H18N4O2, charge 0, SMILES C[C@@H]1NC(=O)[C@@H](CC2=CNC3=CC=CC=C23)N2C(=O)C3=CC=CC=C3N=C12
- [Reduced NADPH---hemoprotein reductase] (MNXM728239; keggC:C03024)
- O2 (MNXM735438; chebi:15379), O2, charge 0, SMILES O=O
- Fumiquinazoline F-indoline-2',3'-diol (MNXM148241; keggC:C22146), C21H20N4O4, charge 0, SMILES C[C@@H]1NC(=O)[C@@H](C[C@]2(O)C3=C(C=CC=C3)NC2O)N2C(=O)C3=CC=CC=C3N=C12
- [Oxidized NADPH---hemoprotein reductase] (MNXM729103; keggC:C03161)
- H2O (WATER; mnx:WATER), H2O, charge 0, SMILES [H]O[H]
EC numbers: 1.14.14.-

The same reaction in each source database:
- KEGG R12418: Fumiquinazoline F + 3 [Reduced NADPH---hemoprotein reductase] + 2 Oxygen <=> Fumiquinazoline F-indoline-2',3'-diol + 3 [Oxidized NADPH---hemoprotein reductase] + 2 H2O
